Fatty acid biosynthesis in Prosthecochloris aestuarii (strain DSM 271 / SK 413)

Class: Lipid metabolism

Member: Acyl carrier protein, gene acpP (Paes_0174), UniProt B4S3N7
  Location: Cytoplasm
  Function: Carrier of the growing fatty acid chain in fatty acid biosynthesis.
  Evidence for the pathway: by sequence model
